The Type VI Symbiosis/Virulence Secretory System (T6SS) Family (TC 3.A.23)
============================================================

Transporter Classification Database family. Class 3: Primary Active Transporters; subclass 3.A: P-P-bond-hydrolysis-driven transporters. Superfamily: ATP-dependent Clp Protease (Clp) Superfamily. 6 transport systems.

3.A.23.1.1  Type VI secretion system (T6SS) VasA-L + Vca0107-09; + Vca0123 + Vc1416 (Pukatzki et al., 2006; Pukatzki et al., 2007). This secretion system displays antimicrobial properties (Macintyre et al., 2010). It functions like contractile tails of phage and penetrates cells with a trimeric VgrG spike protein to which are associated PAAR repeat proteins that sharpen the tip of the spike and are released into the cytoplasm of the target cell (Shneider et al. 2013). Certain Vibrionaceae adapted their antibacterial T6SS to mediate interactions with eukaryotic hosts or predators, promoting their toxicity (Dar et al. 2018).
  Example: Vca0107-0109 + VasA-L + Vca0123 + Vc1416 of Vibrio cholerae Vca0107 (168 aas) (NP_232508) Vca0108 (492 aas) (NP_232509) Vca0109 (145 aas) (NP_232510) VasA (Vca0110; 589 aas; 0-2 C-terminal TMSs) (AAF96024) VasB (Vca0111; 338 aas; 0 TMSs) (AAF96025) VasC (Vca0112; 495 aas; 0 TMSs) (AAF96026) VasD (Vca0113; 158 aas; 1 N-terminal TMS) (AAF96027) VasE (Vca0114; 444 aas; 0[-19?] TMSs) (AAF96028) VasF (resembles IcmH) (Vca0115; 257 aas; 1[-4?] TMSs) (AAF96029) VasG (ClpB) (Vca0116; 869 aas; 0[-3?] TMSs) (AAF96030) VasH (sigma-54 dep. Tx activator) (Vca0117; 530 aas; 0 TMSs) (AAF96031) VasI (Vca0118; 227 aas; 1 N-terminal TMS) (AAF96032) VasJ (Vca0119; 469 aas; 0[-4] TMSs) (AAF96033) VasK (resembles IcmF) (Vca0120; 1181 aas; 2 N-terminal TMSs) (AAF96034) VasL (Vca0121; 421 aas; 1 central TMS) (AAF96035) Vc1416/KgrG (1163 aas) (NP_231059) Vca0123 (/VgrG 1017 aas) (NP_232524) Possible cell puncture device, VgrG-1, G-2, G-3 of Vibrio cholera Type VII S-5. VgrG-1 (197 aas) (A1F9V7) VgrG-2 (694 aas) (A3E8Q2) (like EupI of E. tarda) VgrG-3 (1017 aas) (B2D7K2) [Bacteria]
  Substrates: protein polypeptide chain, deoxyribonucleic acid
  Proteins: A1F9V7 - VgrG-1 - Vibrio cholerae; B2D7K2 - VgrG-3 - Vibrio cholerae MZO-3 GN=vgrG-3 PE=4 SV=1 - Membrane / Multi-pass membrane protein; Q9KN44 - Hypothetical protein VCA0121 - Vibrio cholerae - 2 TMS - Cell membrane / Lipid-anchor; Q9KN45 - IcmF-related protein - Vibrio cholerae; Q9KN46 - Hypothetical protein VCA0119 - Vibrio cholerae - Cell membrane / Lipid-anchor; Q9KN47 - Hypothetical protein VCA0118 - Vibrio cholerae; vasH (Q9KN48) - Transcriptional regulator VasH - Vibrio cholerae serotype O1 (strain ATCC 39315 / El Tor Inaba N16961) - Cell membrane / Lipid-anchor; Q9KN49 - ClpB protein - Vibrio cholerae - Cell membrane / Lipid-anchor; Q9KN50 - Hypothetical protein VCA0115 - Vibrio cholerae; Q9KN51 - Hypothetical protein VCA0114 - Vibrio cholerae; Q9KN52 - Hypothetical protein VCA0113 - Vibrio cholerae; Q9KN53 - Hypothetical protein VCA0112 - Vibrio cholerae; Q9KN54 - Hypothetical protein VCA0111 - Vibrio cholerae; tssF (Q9KN55) - Hypothetical protein VCA0110 - Vibrio cholerae - Cell membrane / Lipid-anchor
  Structures: 4V3I, 6RIU
  PMIDs: 10952301, 12127983
  Pfam: PF05947, PF06996, PF00498, PF05936, PF09850, PF00004, PF07724, PF02861, PF10431, PF02954, PF00158, PF11319, PF06812, PF06744, PF06761, PF01471

3.A.23.2.1  Type VI secretion system, EvpA-P (Zheng and Leung, 2007)BacteriaEvpA-P of Edwardsiella tarda EvpA, 171 aas (Q6EE21) EvpB, 495 aas (Q6EE20) EvpC, 163 aas (Q6EE19) EvpD, 407 aas (Q6EE18) EvpE, 158 aas (Q6EE17) EvpF, 613 aas (Q6EE16) EvpG, 341 aas (Q6EE15) EvpH, 870 aas (Q6EE14) EvpI, 661 aas (A8YQR5) EvpJ, 100 aas (A8YQR6) EvpK, 335 aas (A8YQR7) EvpL, 235 aas (A8YQR8) EvpM, 462 aas (A8YQR9) EvpN, 216 aas (A8YQS0) EvpO, 1263 aas (A8YQS1) EvpP, 185 aas (A8YQR4)
  Substrates: protein polypeptide chain, deoxyribonucleic acid
  Proteins: A8YQR4 - EvpP - Edwardsiella tarda; A8YQR5 - EvpI - Edwardsiella tarda; A8YQR6 - EvpJ - Edwardsiella tarda; A8YQR7 - EvpK - Edwardsiella tarda; A8YQR8 - EvpL - Edwardsiella tarda; A8YQR9 - EvpM - Edwardsiella tarda; A8YQS0 - EvpN - Edwardsiella tarda; A8YQS1 - EvpO - Edwardsiella tarda; Q6EE14 - EvpH - Edwardsiella tarda; Q6EE15 - EvpG - Edwardsiella tarda; Q6EE16 - EvpF - Edwardsiella tarda; Q6EE17 - EvpE - Edwardsiella tarda; Q6EE18 - EvpD - Edwardsiella tarda; Q6EE19 - EvpC - Edwardsiella tarda; Q6EE20 - EvpB - Edwardsiella tarda; Q6EE21 - EvpA - Edwardsiella tarda
  Structures: 3EAA
  PMIDs: 15228535
  Pfam: PF05591, PF05943, PF05638, PF04965, PF05947, PF06996, PF00004, PF07724, PF02861, PF10431, PF05488, PF06812, PF05936, PF09850

3.A.23.3.1  Type VI secretion system TssA - TssG plus TssI - TssM (Cianfanelli et al. 2016).
  Example: Type VI secretion system TssA - TssG plus TssI - TssM of Campylobbacter jejuni TssA, 415 aas TssB, 161 aas TssC, 484 aas TssD, 171 aas TssE, 130 aas TssF, 573 aas TssG, 302 aas TssI, 838 aas TssJ, 148 aas TssK, 465 aas TssL, 257 aas TssM, 1175 aa
  Substrates: protein polypeptide chain, deoxyribonucleic acid
  Proteins: R9TIS4 - TssA - Campylobacter jejuni; R9TLS2 - TssB - Campylobacter jejuni; R9THZ1 - TssC - Campylobacter jejuni; F4V24_RS09445 (R9TLR6) - Secreted protein Hcp - Campylobacter jejuni; R9TM59 - TssE - Campylobacter jejuni; R9TJM9 - TssF - Campylobacter jejuni - 1 TMS; tssG (R9TIT3) - TssG - Campylobacter jejuni; R9TLS9 - TssI - Campylobacter jejuni; R9TJM7 - TssJ - Campylobacter jejuni - 1 TMS; R9TM49 - TssK - Campylobacter jejuni; R9THY1 - TssL - Campylobacter jejuni - 2 TMS; R9TIQ4 - TssM - Campylobacter jejuni - 3 TMS

3.A.23.4.1  Type VI secretion system, TssA - TssH plus TssK - TssM (Cianfanelli et al. 2016).
  Example: Type VI secretion system, TssA - TssH plus TssK - TssM of Acinetobacter baumannii TssA, 364 aas TssB, 167 aas TssC, 493 aas TssD (Hcp), 167 aas TssE (lysozyme), 158 aas TssF (ImpG; VasA), 603 aas TssG, 332 aas TssH, 894 aas TssK, 454 aas TssL, 268 aas TssM, 1252 aa
  Substrates: protein polypeptide chain, deoxyribonucleic acid
  Proteins: R9RIQ1 - Uncharacterized protein - Acinetobacter baumannii; tssB (R9RIN9) - TssB - Acinetobacter baumannii; R9RFN4 - Uncharacterized protein - Acinetobacter baumannii; R9RIP4 - Hcp family protein - Acinetobacter baumannii; R9RHI3 - Type VI secretion protein - Acinetobacter baumannii; R9RHJ4 - ImpG - Acinetobacter baumannii; R9RIP0 - Uncharacterized protein - Acinetobacter baumannii; R9RFN6 - ClpB - Acinetobacter baumannii; R9RHI9 - Uncharacterized protein - Acinetobacter baumannii; R9RHK3 - Putative transmembrane protein - Acinetobacter baumannii - 1 TMS; R9RIP9 - Uncharacterized protein - Acinetobacter baumannii - 4 TMS

3.A.23.5.1  Type VI secretion system, TssB - TssM (Cianfanelli et al. 2016).
  Example: TssB - TssM of Geobacullus sulfurreducens TssB, 161 aas TssC, 494 aas TssD, 161 aas TssE, 135 aas, needle hub TssF, 577 aas TssG, 330 aas TssH, 875 aas TssI, 697 aas, needle syringe TssJ, 814 aas TssK, 463 aas TssL, 227 aas TssM, 1154 aa
  Substrates: protein polypeptide chain, deoxyribonucleic acid
  Proteins: Q747U3 - Type VI secretion system needle sheath protein TssB - Geobacter sulfurreducens (strain ATCC 51573 / DSM 12127 / PCA); Q747U2 - Type VI secretion system needle sheath protein TssC - Geobacter sulfurreducens (strain ATCC 51573 / DSM 12127 / PCA) - 1 TMS; Q747U1 - Type VI secretion system needle tube protein TssD - Geobacter sulfurreducens (strain ATCC 51573 / DSM 12127 / PCA); Q74G22 - Type VI secretion system needle hub protein TssE - Geobacter sulfurreducens (strain ATCC 51573 / DSM 12127 / PCA); Q74G21 - Type VI secretion system protein TssF; Q74G20 - Type VI secretion system protein TssG - Geobacter sulfurreducens (strain ATCC 51573 / DSM 12127 / PCA); Q74G19 - Type VI secretion system ATPase TssH, putative chaperone; Q747T8 - Type VI secretion system needle syringe protein TssI; Q74G24 - Type VI secretion system outer membrane lipoprotein TssJ - Geobacter sulfurreducens (strain ATCC 51573 / DSM 12127 / PCA); Q74G23 - Type VI secretion system protein TssK; Q747V0 - Type VI secretion system inner membrane protein TssL - Geobacter sulfurreducens (strain ATCC 51573 / DSM 12127 / PCA) - 1 TMS; Q747U9 - Type VI secretion system ATPase and inner membrane protein TssM - Geobacter sulfurreducens (strain ATCC 51573 / DSM 12127 / PCA) - 3 TMS

3.A.23.6.1  To interact with other cells, bacteria use contractile machines that function similarly to membrane-puncturing bacteriophages. The so-called type 6 secretion system (T6SS) functions from inside a bacterial cell. Böck et al. used modern electron microscopy methods and functional assays to resolve the structure and function of a T6SS in the cellular context. They identified three modules and showed large-scale structural changes upon firing. T6SSs are organized in multibarrel gun-like arrays and may contribute to the survival of bacteria inside their host.
  Example: T6SS of Amoebophilus asiaticus: The proteins listed are those in the T6SS gene cluster although several of them may not be involved in Type 6 secretion. B3ET73 of 599 aas and 0 TMSs. Like Spike protein (T4 gp5) (Homologous to constituents (i.e., A8YQR5 in 3.A.23.2.1) and other T6SS systems). B3ET74 of 102 aas and 0 TMSs. Like Tip protein (T4 gp5.4) (Homologous to constituents (i.e., A8YQR6 in 3.A.23.2.1) of T6SSs). B3ET75 of 131 aas and 0 TMSs. Like Baseplate (T4 gp25). Resembles TC# 1.K.1.1.1; tail lysozyme). B3ET76 of 831 aas and 0 TMSs. Like Baseplate (T4 gp25). (A part resembles a part of C3L421 in this same system (3.A.23.6.1)). C3L421 of 1,561 aas and 0 TMSs. Like Tape measure protein (T4 gp29). (A part resembles a part of B3ET76 in this same system (3.A.23.6.1)). B3ERV5 of 247 aas and 0 TMSs. Like Baseplate (T4 gp48) B3ERV6 of 1258 aas and 0 - 2 TMSs. Like Baseplate (T4 gp6) B3ERW2 of 1121 aas and 19 TMSs in a 6 = 1 = 1 = 1 =4 + 6 arrangement. Like Baseplate T4 gp27). TC Blast reveals that the first 13 TMSs hit many members of the SSS family (TC# 2.A.1). B3ERW3 of 314 aas and 0 or 1 TMSs. Of unknown function in T4 B3ET61 of 169 aas and 1 N-terminal TMS. Like Baseplate (T4 gp53) B3ET62 of 331 aas and 0 TMSs. Like glyceraldehyde 3P dehydrogenase. B3ERD7 of 274 aas and 1 C-terminal TMS. Possibly an IS4-type transposase. B3ET64 of 347 aas and 1 N-terminal TMS. Like ankyrin. Has many short (12 - 18 aa) repeats and hits many proteins in TCDB including TC families 1.A.4, 8.A.28 (ankyrin), 9.A.3 (containing ankyrin repeats), 1.I .1, etc. B3ET65 of 193 aas and 0 TMSs. Like Tail terminator protein (T4gp15) B3ET66 of 282 aas and 0 TMSs. Like an Afp-like protein of unknown function in T4 B3ET67 of 498 aas and 0 TMSs. Like a tail sheath protein (T4 gp18). Hits TC# 1.K.1.1.1. B3ET68 of 167 aas and 0 TMSs. Like an Afp-like protein of unknown function B3ET69 of 148 aas and 0 TMSs. Like an Afp-like protein of unknown function B3ET70 of 154 aas and 0 TMSs. Like a tube protein (T4gp19) B3ET71 of 59 aas and 0 TMSs. Like an Afp protein of unknown function. B3ET72 of 377 aas and 0 TMSs. Like a baseplate protein (T4 gp54) [Contractile injection systems (CISs) deliver effectors to mediate bacterial cell-cell interactions. Their structural components are homologous to the contractile tails of phages (1). CISs consist of an inner tube surrounded by a contractile sheath, a spike capping the inner tube, and a baseplate complex at the base of the sheath. Sheath contraction propels the inner tube into the target. Two modes of action divide CISs into “extracellular CISs” (eCISs) and “type 6 secretion” (T6S) systems (T6SSs). eCISs resemble headless phages; they are released into the medium and bind to the target cell surface. Examples are antibacterial R-type bacteriocins (Leiman and Shneider 2012), insecticidal antifeeding prophages (Afps) (Hurst et al. 2004), and metamorphosis-inducing structures (MACs) (Shikuma et al. 2014). By contrast, the T6SS is defined by its cytoplasmic localization and anchoring to the inner membrane (Basler et al. 2012; Hachani et al. 2016); Chang et al. 2017)., Amoebophilus asiaticus is an obligate intracellular bacterial symbiont of amoebae. The Amoebophilus genome does not encode known secretion systems, but it contains a gene cluster with similarities to that of Afps. Böck et al. 2017 reasoned that the Afp-like gene cluster might encode a system that would give insight into T6SS structure, function, and evolution., Thus, the Amoebophilus Afp-like gene cluster encodes a T6SS (Böck et al. 2017). Sequence analyses indicated a close relationship to eCISs, and the term “T6SS subtype 4” (T6SSiv) was therefore introduced. In contrast to the distant relationships of T6SSi-iii to eCISs and phages that obstruct the reconstruction of an evolutionary path (1, 24), it can be hypothesized that T6SSiv evolved from an Afp/MAC-like eCIS (independently of T6SSi-iii) by the loss of tail fibers, loss of holin, and the establishment of interactions with the cytoplasmic membrane. Alternatively, T6SSiv represents a primordial system from which eCISs, phages, and T6SSi-iii evolved. T6SSiv-like gene clusters were detected in six diverse bacterial phyla. The finding that diverse T6SS subtypes do not share a conserved gene set that would distinguish them from eCISs or phages emphasizes the necessity of an integrative approach to discover and characterize new systems. This situation is reminiscent of type IV secretion systems (3.A.7)., Bacterial communities have complex ecologies that require a range of interactions, whether to keep competitors at bay or to enter potential hosts or for predation. For these purposes, bacteria contain families of secretion systems that often work with contractile injection-like mechanisms to move effectors such as toxins or adhesins out of the cell and into specific target cells. Using cryo–electron microscopy structures and genetic analyses, Lien et al. 2024 found that an aquatic filamentous bacterium goes hunting armed with heptamers of a type 9 secretion system that act as grappling hooks to grab the flagella of prey and a type 6 secretion system effector that then stabs and kills it. Similar machinery may also be important in bacterial interactions closer to home, such as in the gut ecosystem.]
  Proteins: B3ET73 - Uncharacterized protein - Amoebophilus asiaticus (strain 5a2); B3ET74 - Uncharacterized protein - Amoebophilus asiaticus (strain 5a2); B3ET75 - Uncharacterized protein - Amoebophilus asiaticus (strain 5a2); B3ET76 - Uncharacterized protein - Amoebophilus asiaticus (strain 5a2); C3L421 - Uncharacterized protein - Amoebophilus asiaticus (strain 5a2); B3ERV5 - Uncharacterized protein - Amoebophilus asiaticus (strain 5a2); B3ERV6 - Uncharacterized protein - Amoebophilus asiaticus (strain 5a2); B3ERW2 - Uncharacterized protein - Amoebophilus asiaticus (strain 5a2) - 19 TMS; B3ERW3 - Uncharacterized protein - Amoebophilus asiaticus (strain 5a2); B3ET61 - Uncharacterized protein - Amoebophilus asiaticus (strain 5a2) - 1 TMS; B3ET62 - Glyceraldehyde-3-phosphate dehydrogenase - Amoebophilus asiaticus (strain 5a2); B3ERD7 - Transposase IS4 family protein - Amoebophilus asiaticus (strain 5a2) - 1 TMS; B3ET64 - Uncharacterized protein - Amoebophilus asiaticus (strain 5a2) - 1 TMS; B3ET65 - Uncharacterized protein - Amoebophilus asiaticus (strain 5a2); B3ET66 - Uncharacterized protein - Amoebophilus asiaticus (strain 5a2); B3ET67 - Uncharacterized protein - Amoebophilus asiaticus (strain 5a2); B3ET68 - Uncharacterized protein - Amoebophilus asiaticus (strain 5a2); B3ET69 - Uncharacterized protein - Amoebophilus asiaticus (strain 5a2); B3ET70 - Uncharacterized protein - Amoebophilus asiaticus (strain 5a2); B3ET71 - Uncharacterized protein - Amoebophilus asiaticus (strain 5a2); B3ET72 - Uncharacterized protein - Amoebophilus asiaticus (strain 5a2) - 1 TMS